Organism: Mesorhizobium japonicum (strain LMG 29417 / CECT 9101 / MAFF 303099) (Mesorhizobium loti (strain MAFF 303099))

Member: L-carnitine dehydrogenase, gene mlr5041, UniProt Q98CR3, EC 1.1.1.108
  carnitine + NAD(+) = 3-dehydrocarnitine + NADH + H(+) [RHEA:19265]
  Location: Cytoplasm
  Function: Catalyzes the NAD(+)-dependent oxidation of L-carnitine to 3-dehydrocarnitine.
  Evidence for the pathway: by sequence model

Pathway: carnitine metabolism (amine and polyamine metabolism) in Mesorhizobium japonicum (strain LMG 29417 / CECT 9101 / MAFF 303099) (Mesorhizobium loti (strain MAFF 303099)).
